Reaction: CMP-N-acetylneuraminate + Thomsen-Friedenreich antigen <=> CMP + G10794
KEGG reaction R12704

Equation:
CMP-N-acetylneuraminate + Thomsen-Friedenreich antigen <=> CMP + G10794

Pathways:
  Mucin type O-glycan biosynthesis (map00512)

Enzymes:
  2.4.99.4 Transferred to (EC 2.4.3.3)

Orthologs:
  alpha-N-acetylgalactosaminide alpha-2,6-sialyltransferase (sialyltransferase 7A) (ST6GALNAC1, K03479): human ST6GALNAC1
  alpha-N-acetylgalactosaminide alpha-2,6-sialyltransferase (sialyltransferase 7B) (ST6GALNAC2, K06616): human ST6GALNAC2
